L-alanine degradation II (to D-lactate)

Organisms with evidence: Solanum tuberosum
Source: PlantCyc 17.0

Identifier: ALACAT2-PWY
Pathway class: L-alanine Degradation

Summary:
Summary from MetaCyc: Some anaerobic bacteria can ferment amino acids. [Clostridium] propionicum can ferment L-alanine as shown in this pathway and the associated pathway link. The amino group of L-alanine is transferred to 2-oxoglutarate, resulting in the formation of pyruvate and L-glutamate. 2-oxoglutarate is regenerated by NAD-dependent glutamate dehydrogenase, producing ammonia. pyruvate is reduced to (R)-lactate ((R)-lactate), which is subsequently reduced to propanoate. Pyruvate can also be oxidized to acetate and CO2 [PMID 6586495, 12603323, 11784332]. For information about the full pathway, see L-alanine fermentation to propanoate and acetate.

Reactions in order:
1. L-alanine + 2-oxoglutarate <=> pyruvate + L-glutamate (EC 2.6.1.2; ALANINE-AMINOTRANSFERASE-RXN)
   enzyme: alanine:2-oxoglutarate aminotransferase [Arabidopsis thaliana], encoded by AOAT1 (AT1G23310); located in peroxisome; evidence: PMID 12631323, 12529529. Note: AOAT1 (GGAT1) is peroxisomal located. Knock-out plants have reduced activity of AOAT, GPAT (glutamate:pyruvate aminotransferase), AGAT (alanine:glyoxylate aminotransferase) and GGAT (glutamate:glyoxylate aminotransferase). The GGAT and AGAT activities were reduced most drastically. These indicate AOAT1 is primarily involved in photorespiration. Similary, AOAT2 (GGAT2), which is predicted to be located in the peroxisome, is likely involved in photorespiration. In vitro assay of the recombinant proteins indicated that GGAT1 and GGAT2 have four aminotransferase activities, namely GGAT, AGAT, GPAT and AOAT. The two recombinant proteins exhibited very similar Km values towards amino acid substrates glutamate and alanine, as well as the oxoacid substrates glyoxylate, pyruvate and 2-oxoglutarate.
   enzyme: alanine transaminase [Arabidopsis thaliana], encoded by AOAT1 (AT1G23310); located in peroxisome; evidence: PMID 12631323, 12529529. Note: AOAT1 (GGAT1) is peroxisomal located. Knock-out plants have reduced activity of AOAT, GPAT (glutamate:pyruvate aminotransferase), AGAT (alanine:glyoxylate aminotransferase) and GGAT (glutamate:glyoxylate aminotransferase). The GGAT and AGAT activities were reduced most drastically. These indicate AOAT1 is primarily involved in photorespiration. Similary, AOAT2 (GGAT2), which is predicted to be located in the peroxisome, is likely involved in photorespiration. In vitro assay of the recombinant proteins indicated that GGAT1 and GGAT2 have four aminotransferase activities, namely GGAT, AGAT, GPAT and AOAT. The two recombinant proteins exhibited very similar Km values towards amino acid substrates glutamate and alanine, as well as the oxoacid substrates glyoxylate, pyruvate and 2-oxoglutarate.
   enzyme: L-alanine:2-oxoglutarate aminotransferase [Arabidopsis thaliana], encoded by TAA1 (AT1G70560); evidence: PMID 18394996, 18394997. Note: The TAA1 protein is involved in the formation of indole-3-pyruvate, a precursor to indole-3-acetate (IAA), a biologically important auxin that acts as a phytohormone in many plant species [PMID 18394996, 18394997, 15749753]. In vitro assays reveal that this pyridoxal 5'-phosphate (PLP)-dependent aminotransferase can act on a number of different L-amino acids, including L-phenylalaine, L-tyrosine, L-leucine, L-alanine, L-methionine, and L-glutamine using either pyruvate or 2-oxoglutarate as a cosubstrate. However, enzymatic assays, in silico docking experiments, and mutant phenotypic analyses all suggest that L-tryptophan is the in vivo substrate for this enzyme [PMID 18394996, 18394997]. TAA1 has a Km of 0.29 mM and a Vmax of 12.9 μM/min when tested with L-tryptophan and pyruvate. It is unclear whether pyruvate or 2-oxoglutarate is the more biologically relevant cosubstrate for this enzyme. The gene encoding this protein was identified in screens for shade avoidance mutants and mutants with a weak ethylene insensitivity suggesting that the auxin synthesized through a TAA1-mediated pathway is particularly important for the responses to specific environmental and hormonal stimuli. In addition, normal developmental processes, such as embryogenesis, that require proper auxin levels, are disrupted when TAA1 and one or more of its closely related family members (i.e. TAR1 and TAR2) are knocked-out in Arabidopsis plants. This enzyme activity appears to be widely distributed in the plant kingdom, based on the ability of enzymatic extracts from 30 different species distributed among 16 families, to catalyze the formation of IPA in a transaminase reaction. Three species of algae also have this activity.
   enzyme: alanine transaminase [Megathyrsus maximus], gene not recorded. Note: Alanine aminotransferase activity, along with other C4 enzymes, was detected in leaf extracts of Panicum maximum. No further information is available about this enzyme's properties.
   enzyme: alanine transaminase [Arabidopsis thaliana], encoded by AOAT4 (AT1G17290); located in cytosol; evidence: PMID 17319845. Note: Expression of AlaAT1 and AlaAT2 (AOAT4 and AOAT3, respectively) are induced under hypoxic conditions, oxygen stress. Comparison of the AlaAT1 knock-out mutants with wild type plants for alanine concentration changes over hypoxic stress and the subsequent recovery indicated that AlaAT1 is primarily involved in alanine breakdown during recovery from low oxygen stress. Alanine biosynthesis under hypoxia does not require AlaAT1 activity.
   enzyme: alanine transaminase [Panicum miliaceum], encoded by AlaAT-2; evidence: PMID 1450385. Note: A cDNA of putative alanine aminotransferase was cloned from the NAD-ME type C4 plant Panicum miliaceum. It was found to express in both mesophyll and bundle sheath cells, and the gene expression was light-inducible. The mRNA accumulation increased dramatically during greening in both cell types which is in agreement with its predicted role in C4 photosynthesis. No experimental information regarding enzyme property or activity of alanine transaminase from Panicum miliaceum or any other NAD-ME type C4 plant could be found in the literature.
   enzyme: Alanine aminotransferase 2, mitochondrial, encoded by AT1G72330
   enzyme: alanine transaminase [Zea mays], encoded by alt7, alt8 (Zm00001d007937)
   enzyme: alanine:2-oxoglutarate aminotransferase [Arabidopsis thaliana], encoded by AOAT2 (AT1G70580); located in peroxisome; evidence: PMID 12529529. Note: In vitro assay of the recombinant proteins indicated that GGAT1 and GGAT2 have four aminotransferase activities, namely GGAT, AGAT, GPAT and AOAT. The two recombinant proteins exhibited very similar Km values towards amino acid substrates glutamate and alanine, as well as the oxoacid substrates glyoxylate, pyruvate and 2-oxoglutarate. AOAT2 (GGAT2), which is predicted to be located in the peroxisome, is likely involved in photorespiration.
   enzyme: alanine transaminase [Arabidopsis thaliana], encoded by AOAT2 (AT1G70580); located in peroxisome; evidence: PMID 12529529. Note: In vitro assay of the recombinant proteins indicated that GGAT1 and GGAT2 have four aminotransferase activities, namely GGAT, AGAT, GPAT and AOAT. The two recombinant proteins exhibited very similar Km values towards amino acid substrates glutamate and alanine, as well as the oxoacid substrates glyoxylate, pyruvate and 2-oxoglutarate. AOAT2 (GGAT2), which is predicted to be located in the peroxisome, is likely involved in photorespiration.
2. L-glutamate + H2O + NAD+ <=> 2-oxoglutarate + ammonium + NADH + H+ (EC 1.4.1.2; GLUTAMATE-DEHYDROGENASE-RXN)
   enzyme: glutamate dehydrogenase (NADH-dependent) [Arabidopsis thaliana], encoded by AT5G18170; evidence: PMID 9112779, 8643469, 15032856, 11181711. Note: The physiological role of GDH has long been under debates. Studies have suggested that the enzyme is involved in both de-aminating and aminating directions under carbon starvation and nitrogen excess conditions, respectively. However more convincing evidence from genetic and direct biochemical studies in different plant species indicates that GDH acts in the de-aminating direction of the GDH shunt[PMID 8643469, 15032856, 11181711]. There are two GDH genes in Arabidopsis, GDH1 and GDH2 encoding the alpha- and beta-subunits, respectively. Seven hexameric isoforms of GDH have been detected which are composed of different ratios of the alpha and beta subunits. Different isoforms are distributed in different tissues under different environmental and physiological conditions. The enzyme activity of GDH is controlled in part at the transcriptional level.
3. pyruvate + NADH + H+ <=> (R)-lactate + NAD+ (EC 1.1.1.28; DLACTDEHYDROGNAD-RXN)
   no enzyme is linked to this step in the database
   follows step 1

Genes (9): AOAT1, TAA1, AOAT4, AlaAT-2, AT1G72330, alt7, AOAT2, alt8, AT5G18170
